SynGO synapse annotation of Crmp1
Organism: Mus musculus
Type: Gene Ontology causal activity model
Rationale: CRMP1 is essential for Sema3A-induced changes in dendritic spine morphology in vitro "To investigate whether CRMP1 is involved in mediating Sema3A-induced changes in spine morphology, we used crmp1+/- and crmp1-/- cultured cortical neurons. In the cultured cortical neurons from crmp1+/- mice, Sema3A treatment increased the density of synapsin I and PSD-95 clusters at actin-rich protrusions on dendritic processes (Fig. 3A,B), consistent with our previous finding with wild-type cultured cortical neurons (Morita et al., 2006). In contrast, Sema3A did not alter the density of clusters of synapsin I and PSD-95 in crmp1-/- cortical neurons (Fig. 3A,B). Sema3A also increased the cluster size of synapsin I and PSD-95 in crmp1+/- neurons (Fig. 3A,B). In the absence of Sema3A, the size of synapsin I and PSD-95 clusters in crmp1-/- neurons was significantly larger than that in crmp1+/- neurons (*p < 0.01).". Experimental description: M&M: "Monoclonal antibodies against CRMP1 (2C6G and 2E7G) were raised by injection of a full-length CRMP1 protein into an Armenian hamster. The epitope has not been identified, but we confirmed that these antibodies recognize both CRMP1A and CRMP1B. No signal was detected in crmp1-/- brain lysate (data not shown)." "PSD fractionation. The PSD fractions of C57BL/6N mouse P15 cortex were prepared as described previously" "Primary culture. Cortical neurons derived from E16.5 brains of ICR mice (Charles River Laboratories) or E18.5 brains of crmp1+/- or crmp1-/- mice were plated ..."
Gene products: Crmp1

Annotated activities:
1. activity of Crmp1 [PMID 18003833]
   part of: regulation of postsynapse assembly (occurs in cerebral cortex) [PMID 18003833]